TIM
Organism: Homo sapiens
Source: ICELLNET, subfamily

Members (4):
CEACAM1, HAVCR2, HMGB1, LGALS9